Organism: Homo sapiens

Complexes listed under this subunit:
SART1, PRPF3, PRPF6, TXNL4A, [this subunit], SF3A1, USP39, PRPF8, SNRNP27, PRPF31, RBM42, DDX23 [PDB; PDB:8qp8]
SART1, SNRNP200, PRPF6, TXNL4A, [this subunit], SF3A1, USP39, PRPF8, SNRNP27, PRPF31, RBM42, DDX23 [PDB; PDB:8qpk]
SART1, PRPF3, SNRNP200, PRPF6, TXNL4A, [this subunit], SF3A1, USP39, PRPF8, SNRNP27, PRPF31, RBM42, DDX23 [PDB; PDB:8qp9]
PRPF4, SART1, PRPF3, WBP4, PRPF6, MFAP1, SNU13, TXNL4A, [this subunit], SF3A1, USP39, PRPF8, PRPF38A, PRPF31, ZMAT2 [PDB; PDB:8qpe]
PRPF4, SART1, PRPF3, SNRNP200, PRPF6, SNU13, TXNL4A, [this subunit], SF3A1, USP39, PRPF8, PRPF31, DDX23 [PDB; PDB:8qpb, PDB:8qpa, PDB:8qoz]
TCERG1, PRPF4, SART1, PRPF3, WBP4, PRPF6, BUD31, MFAP1, SNU13, TXNL4A, [this subunit], SF3A1, PRPF8, PRPF38A, PRPF31, ZMAT2, UBL5 [PDB; PDB:8q7n]

Subunit: EFTUD2